SynGO synapse annotation of Bcl11a
GO-CAM causal activity model. Organism: Rattus norvegicus.
Rationale: Fig.4: "Synaptic distribution of Bcl11A in neurons revealed by immunofluorescence staining" Fig.5: "Subcellular distribution of Bcl11A in rat brain revealed by biochemical fractionation" - "The relative intensity of these protein bands differed among the subcellular compartments, suggesting differential posttranslational modification of Bcl11A-L in different fractions. Immunoblotting of PSD-95 (Fig. 5B) was performed again to ensure the quality of these biochemical fractions (Hsueh and Sheng,1999a). The presence of Bcl11A-S and Bcl11A-L proteins in the crude synaptic membrane and crude synaptic vesicle fractions is consistent with the observation that Bcl11A immunoreactivity was colocalized with synaptophysin in cultured hippocampal neurons, confirming a synaptic distribution of BCl11A. To further elucidate this, the presence of Bcl11A proteins in the postsynaptic density (PSD) fractions was examined. The result showed that Bcl11A-L was enriched in the PSD I and PSD II fractions (Fig. 5C). In contrast, the PSD I and PSD II fractions had only a trace amount of Bcl11A-S (Fig. 5C). This analysis suggested that Bcl11A-L is the major form of postsynaptic Bcl11A protein." 28/3/2018 Pim - The authors claim enrichment in the PSD fraction that I cannot really confirm. I have annotated to the less specific term 'postsynapse'.. Experimental description: - Title: "Expression of zinc finger transcription factor Bcl11A/Evi9/CTIP1 in rat brain"

Annotated activities:
1. activity of Bcl11a [PMID 17455301]
   occurs in: postsynapse (part of hippocampal formation) [PMID 17455301]

Gene products: Bcl11a